MNXR168459: reaction in the MetaNetX namespace

Reaction: hexadecanoyl-CoA (MNXM1106160) + nonan-1-ol (MNXM19926) = nonyl hexadecanoate (MNXM147221) + CoA (MNXM727276)
Mass and charge balanced.

The same reaction in each source database:
- Rhea 44112: nonan-1-ol + hexadecanoyl-CoA = nonyl hexadecanoate + CoA
